L-valine biosynthesis in Prochlorococcus marinus (strain NATL2A)

Class: Amino-acid biosynthesis

Sub-pathway: L-valine from pyruvate
Step 2 of 4: Ketol-acid reductoisomerase (NADP(+)), gene ilvC (PMN2A_0881), UniProt Q46JF6, EC 1.1.1.86
  (2R)-2,3-dihydroxy-3-methylbutanoate + NADP(+) = (2S)-2-acetolactate + NADPH + H(+) [RHEA:22068]
  (2R,3R)-2,3-dihydroxy-3-methylpentanoate + NADP(+) = (S)-2-ethyl-2-hydroxy-3-oxobutanoate + NADPH + H(+) [RHEA:13493]
  Cofactors: Mg(2+)
  Function: Involved in the biosynthesis of branched-chain amino acids (BCAA). Catalyzes an alkyl-migration followed by a ketol-acid reduction of (S)-2-acetolactate (S2AL) to yield (R)-2,3-dihydroxy-isovalerate. In the isomerase reaction, S2AL is rearranged via a Mg-dependent methyl migration to produce 3-hydroxy-3-methyl-2-ketobutyrate (HMKB). In the reductase reaction, this 2-ketoacid undergoes a metal-dependent reduction by NADPH to yield (R)-2,3-dihydroxy-isovalerate.
  Evidence for the pathway: by sequence model
Step 3 of 4: Dihydroxy-acid dehydratase, gene ilvD (PMN2A_0180), UniProt Q46LF6, EC 4.2.1.9
  (2R)-2,3-dihydroxy-3-methylbutanoate => 3-methyl-2-oxobutanoate + H2O [RHEA:24809]
  (2R,3R)-2,3-dihydroxy-3-methylpentanoate => (S)-3-methyl-2-oxopentanoate + H2O [RHEA:27694]
  Cofactors: [2Fe-2S] cluster, Mg(2+)
  Evidence for the pathway: by sequence model
